MNXR121687: reaction in the MetaNetX namespace

Reaction: isatin + a reduced two electron carrier = 3-hydroxyindolin-2-one + Acceptor
Not balanced or not checked.
Compounds:
- isatin (MNXM11905; chebi:27539), C8H5NO2, charge 0, SMILES O=C1NC2=CC=CC=C2C1=O
- a reduced two electron carrier (MNXM36; metacycM:Donor-H2), H4*, charge 0, SMILES [H][*]([H])([H])[H]
- 3-hydroxyindolin-2-one (MNXM1367396; chebi:28536), C8H7NO2, charge 0, SMILES O=C1NC2=C(C=CC=C2)C1O
- Acceptor (MNXM8975; keggC:C00028)
EC numbers: 1.1

The same reaction in each source database:
- MetaCyc RXN-3943: 3-hydroxyindolin-2-one + an oxidized electron carrier => isatin + a reduced two electron carrier
- ModelSEED rxn47975: Dioxindole + Acceptor = Isatin + Donor-H2
